Organism: Cronobacter sakazakii (strain ATCC BAA-894) (Enterobacter sakazakii)

Sub-pathway: CMP-3-deoxy-D-manno-octulosonate from 3-deoxy-D-manno-octulosonate and CTP
Step 1 of 1: 3-deoxy-manno-octulosonate cytidylyltransferase, gene kdsB (ESA_02426), UniProt A7MEV1, EC 2.7.7.38
  3-deoxy-alpha-D-manno-oct-2-ulosonate + CTP = CMP-3-deoxy-beta-D-manno-octulosonate + diphosphate [RHEA:23448]
  Location: Cytoplasm
  Evidence for the pathway: by sequence model

Pathway: CMP-3-deoxy-D-manno-octulosonate biosynthesis (nucleotide-sugar biosynthesis) in Cronobacter sakazakii (strain ATCC BAA-894) (Enterobacter sakazakii).
